Compound: Ceceline
KEGG compound C09130

[Properties]
  Formula: C19H16N2O2
  Exact mass: 304.1212
  Mol weight: 304.34

[Cross-references]
  CAS: 76525-09-2
  PubChem: 11322
  ChEBI: 3477
  KNApSAcK: C00001706
  NIKKAJI: J2.768.748B
